Description of the relationship in healthy longevity and aging-related disease: from gene to protein
A description of the relationship in healthy longevity and aging-related disease: from gene to protein. Xiaolin Ni, et al. Immun Ageing. 2021;18:30. PMC8229348, F2

The molecular relationship of longevity and aging-related diseases. Environmental factors activate insulin/IGF-1/PI3K, AMPK/mTOR, SIRT/FOXO, and IGF/RTK/MYC multiple pathways. At the same time, these pathways interact with each other to regulate the molecular signaling cascade involved cytoplasm, mitochondria, and nucleus. Finally, the phenotype of longevity or aging-related disease is formed by the difference of molecular expression regulation in the same pathway. IGF: insulin like growth factor; RTK: receptor tyrosine kinase; PI3K: phosphatidylinositol 3-kinase; FOXO: forkhead box O; AMPK: AMP-activated protein kinase; mTOR: mechanistic target of rapamycin; S6K1: S6 kinase 1; MnSOD: manganese superoxide dismutase; PGC-1: peroxisome proliferator-activated receptor γ coactivator 1; Nrf2: NF-E2-related factor 2; SIRT, silent mating type information regulation 2; LXR: liver X receptor; atg5: autophagy-related 5; Aβ: amyloid-beta; eNOS: endothelial NO synthase; KL: Klotho; VSMC: vascular smooth muscle cells; SYT1: synaptotagmin 1

Candidate Homo sapiens genes, from OCR of the figure and alias matching: FOXO3, MTOR, FGF23, KL, MYC, ATG5, CYP7A1, TG
Candidate Mus musculus genes, from OCR of the figure and alias matching: Foxo3, Mtor, Fgf23, Kl, Ad, ras, Myc, Atg5, Cyp7a1, Tg
